Reactions and enzymes of one metabolic pathway
1. pimeloyl-[acyl-carrier protein] + L-alanine = 8-amino-7-oxononanoate + CO2 + holo-[acyl-carrier protein]
   enzyme: 8-amino-7-oxononanoate synthase (EC 2.3.1.47) [Escherichia coli K-12 bioF; Arabidopsis thaliana BIOF; Bacillus subtilis subsp. subtilis str. 168 kbl, bioF]
   note: natural substrates, generic, protein
   ids: MetaCyc RXN-11484; BRENDA BR44048
2. S-adenosyl-L-methionine + malonyl-[acyl-carrier protein] = S-adenosyl-L-homocysteine + malonyl-[acyl-carrier protein] methyl ester
   enzyme: malonyl-[acyl-carrier protein] O-methyltransferase (EC 2.1.1.197) [Escherichia coli K-12 bioC]
   note: natural substrates
   ids: MetaCyc RXN-11475; BRENDA BR49387
3. Malonyl-[acp] methyl ester + Malonyl-[acyl-carrier protein] <=> 3-Ketoglutaryl-[acp] methyl ester + CO2 + Acyl-carrier protein
   enzyme: beta-ketoacyl-[acyl-carrier-protein] synthase II (EC 2.3.1.179) [Escherichia coli K-12 fabF; Bacillus subtilis subsp. subtilis str. 168 fabF]; beta-ketoacyl-[acyl-carrier-protein] synthase I (EC 2.3.1.41) [Homo sapiens FASN, OXSM; Mus musculus Fasn, Oxsm; Saccharomyces cerevisiae S288C CEM1, FAS2; Escherichia coli K-12 fabB; Arabidopsis thaliana KAS1, KAS2, KAS]
   note: natural substrates, generic, protein
   ids: MetaCyc RXN-11474
4. Glutaryl-[acp] methyl ester + Malonyl-[acyl-carrier protein] <=> 3-Ketopimeloyl-[acp] methyl ester + CO2 + Acyl-carrier protein
   enzyme: beta-ketoacyl-[acyl-carrier-protein] synthase II (EC 2.3.1.179) [Escherichia coli K-12 fabF; Bacillus subtilis subsp. subtilis str. 168 fabF]; beta-ketoacyl-[acyl-carrier-protein] synthase I (EC 2.3.1.41) [Homo sapiens FASN, OXSM; Mus musculus Fasn, Oxsm; Saccharomyces cerevisiae S288C CEM1, FAS2; Escherichia coli K-12 fabB; Arabidopsis thaliana KAS1, KAS2, KAS]
   note: natural substrates, generic, protein
   ids: MetaCyc RXN-11479
5. pimeloyl-[acyl-carrier protein] methyl ester + H2O = pimeloyl-[acyl-carrier protein] + methanol
   enzyme: pimelyl-[acyl-carrier protein] methyl ester esterase (EC 3.1.1.85) [Escherichia coli K-12 bioH]
   note: natural substrates
   ids: MetaCyc RXN-11483; BRENDA BR49618
6. glutaryl-[acp] methyl ester + NAD+ = (2E)-enoylglutaryl-[acp] methyl ester + NADH + H+
   enzyme: enoyl-[acyl-carrier-protein] reductase (NADH) (EC 1.3.1.9) [Saccharomyces cerevisiae S288C FAS1; Escherichia coli K-12 fabI; Arabidopsis thaliana MOD1; Bacillus subtilis subsp. subtilis str. 168 fabI]
   note: natural substrates
   ids: MetaCyc RXN-11478
7. (3R)-3-hydroxyglutaryl-[acp] methyl ester + NADP+ = 3-oxoglutaryl-[acp] methyl ester + NADPH + H+
   enzyme: 3-oxoacyl-[acyl-carrier-protein] reductase (EC 1.1.1.100) [Homo sapiens CBR4, FASN; Mus musculus Cbr4, Fasn; Saccharomyces cerevisiae S288C OAR1, FAS2; Escherichia coli K-12 fabG; Arabidopsis thaliana At1g24360; Bacillus subtilis subsp. subtilis str. 168 fabG]
   note: natural substrates
   ids: MetaCyc RXN-11476
8. (3R)-3-hydroxyglutaryl-[acp] methyl ester = (2E)-enoylglutaryl-[acp] methyl ester + H2O
   enzyme: 3-hydroxyacyl-[acyl-carrier-protein] dehydratase (EC 4.2.1.59) [Homo sapiens FASN, HTD2; Mus musculus Fasn; Saccharomyces cerevisiae S288C FAS1; Escherichia coli K-12 fabA, fabZ; Arabidopsis thaliana MTHD; Bacillus subtilis subsp. subtilis str. 168 fabZ]
   note: natural substrates
   ids: MetaCyc RXN-11477
9. pimeloyl-[acp] methyl ester + NAD+ = (2E)-enoylpimeloyl-[acp] methyl ester + NADH + H+
   enzyme: enoyl-[acyl-carrier-protein] reductase (NADH) (EC 1.3.1.9) [Saccharomyces cerevisiae S288C FAS1; Escherichia coli K-12 fabI; Arabidopsis thaliana MOD1; Bacillus subtilis subsp. subtilis str. 168 fabI]
   note: natural substrates
   ids: MetaCyc RXN-11482
10. 3-Ketopimeloyl-[acp] methyl ester + NADPH + H+ <=> 3-Hydroxypimeloyl-[acp] methyl ester + NADP+
   enzyme: 3-oxoacyl-[acyl-carrier-protein] reductase (EC 1.1.1.100) [Homo sapiens CBR4, FASN; Mus musculus Cbr4, Fasn; Saccharomyces cerevisiae S288C OAR1, FAS2; Escherichia coli K-12 fabG; Arabidopsis thaliana At1g24360; Bacillus subtilis subsp. subtilis str. 168 fabG]
   note: natural substrates
   ids: MetaCyc RXN-11480
11. 3-Hydroxypimeloyl-[acp] methyl ester <=> Enoylpimeloyl-[acp] methyl ester + H2O
   enzyme: 3-hydroxyacyl-[acyl-carrier-protein] dehydratase (EC 4.2.1.59) [Homo sapiens FASN, HTD2; Mus musculus Fasn; Saccharomyces cerevisiae S288C FAS1; Escherichia coli K-12 fabA, fabZ; Arabidopsis thaliana MTHD; Bacillus subtilis subsp. subtilis str. 168 fabZ]
   note: natural substrates
   ids: MetaCyc RXN-11481
Gene names in square brackets are Swiss-Prot proteins with that EC number.

Pathway: 8-amino-7-oxononanoate biosynthesis I (MetaCyc pathway; reactions matched in BKMS-react)